Simplified, schematic representation of cross-talk between general phosphoinositol pathway and biosynthetic pathways of ascorbic acid (vitamin C)
Reduction of inositol (1,4,5)–trisphosphate affects the overall phosphoinositol pathway and leads to modifications in light signalling and secondary metabolism in tomato plants. Mohammad Alimohammadi, et al. J Exp Bot. 2012 Jan;63(2):825-835. PMC3254682, F4

Candidate Homo sapiens genes, from OCR of the figure and alias matching: PDIA3, PLCB4, PLCB1, INPP5A, INPP5B, FOXM1, MIOX
